glycolysis I (from glucose 6-phosphate)

Organisms with evidence: Arabidopsis thaliana col, Brassica napus, Escherichia coli K-12 substr. MG1655, Mycoplasma pneumoniae M129, Ricinus communis, Saccharomyces cerevisiae, Spinacia oleracea, Zea mays
Source: MetaCyc

Reactions in order:
1. an [HPr protein]-Nπ-phospho-L-histidine + D-glucopyranose [out] => D-glucopyranose 6-phosphate + an [HPr]-L-histidine (EC 2.7.1.199; TRANS-RXN-157)
   enzyme: transport and phosphorylation of D-glucopyranose [Escherichia coli], encoded by ptsG (b1101) + crr (b2417)
   enzyme: D-glucopyranose PTS permease [Escherichia coli], encoded by manZ (b1819) + manY (b1818) + manX (b1817)
   enzyme: transport and phosphorylation of D-glucose [Escherichia coli], encoded by bglF (b3722)
2. α-D-glucose 6-phosphate <=> β-D-fructofuranose 6-phosphate (EC 5.3.1.9; PGLUCISOM-RXN)
   enzyme: phosphoglucose isomerase [Arabidopsis thaliana], encoded by PGI1 (At4g24620); located in plastid
   enzyme: glucose-6-phosphate isomerase [Escherichia coli], encoded by pgi (b4025); inhibited by phosphoenolpyruvate (competitive), D-gluconate 6-phosphate; located in cytosol
   enzyme: phosphohexose isomerase, gene not recorded; inhibited by Hg2+, Ni2+, Sr2+, Zn2+, Cd2+, D-gluconate 6-phosphate (competitive), D-ribulose 5-phosphate (competitive), D-ribose 5-phosphate (competitive)
   enzyme: glucose-6-phosphate isomerase [Saccharomyces cerevisiae], encoded by PGI1 (YBR196C)
   enzyme: glucose-6-phosphate isomerase, gene not recorded (protein cytosolic glucose-6-phosphate isomerase)
   enzyme: glucose-6-phosphate isomerase [Spinacia oleracea], encoded by GPIS; located in cytoplasm
   enzyme: glucose-6-phosphate isomerase [Bifidobacterium bifidum], encoded by pgi
   enzyme: glucose-6-phosphate isomerase [Sulfolobus tokodaii], encoded by ST0242 (STK_02420)
   enzyme: glucose-6-phosphate isomerase [Lactobacillus fermentum], encoded by fruI (Q83XM3)
   enzyme: glucose-6-phosphate isomerase [Lactococcus lactis], encoded by pgi (LL2168)
   enzyme: glucose-6-phosphate isomerase [Homo sapiens], encoded by GPI (P06744)
   enzyme: glucose-6-phosphate isomerase [Mycoplasma pneumoniae], encoded by pgi (MPN_250); located in cytosol
   enzyme: glucose-6-phosphate isomerase [Giardia intestinalis], encoded by GL50803_9115 (E2RTY6)
   enzyme: glucose-6-phosphate isomerase [Pyrococcus furiosus], encoded by pgiA (PF0196)
   enzyme: glucose-6-phosphate isomerase [Thermotoga maritima], encoded by pgi (TM_1385)
   enzyme: glucose-6-phosphate isomerase [Mycobacterium tuberculosis], encoded by pgi (Rv0946c); located in inner membrane (sensu Actinobacteria), cytosol
3. ATP + β-D-fructofuranose 6-phosphate => H+ + ADP + β-D-fructose 1,6-bisphosphate (EC 2.7.1.11; 6PFRUCTPHOS-RXN)
   enzyme: 6-phosphofructose kinase [Escherichia coli], encoded by pfkA (Z5460)
   enzyme: 6-phosphofructokinase, gene not recorded (protein cytosolic 6-phosphofructokinase); inhibited by ATP
   enzyme: 6-phosphofructokinase [Homo sapiens], encoded by PFKP (Q01813), PFKM (P08237), PFKL (P17858); located in cytosol
   enzyme: 6-phosphofructokinase, gene not recorded (protein 6-phosphofructokinase subunit); activated by citrate (allosteric), β-D-fructofuranose 6-phosphate (allosteric); inhibited by 3-phospho-D-glycerate, phosphoenolpyruvate, 2-phospho-D-glycerate, ATP, ADP (competitive), sodium sulfate, ADP (uncompetitive)
   enzyme: phosphofructokinase [Thermotoga maritima], encoded by pfkA (TM_0209)
   enzyme: 6-phosphofructokinase, gene not recorded (protein plastidic 6-phosphofructokinase); activated by phosphate; inhibited by 2-phospho-D-glycerate, 2-phosphoglycolate, phosphoenolpyruvate, 3-phospho-D-glyceroyl phosphate, ADP
   enzyme: 6-phosphofructokinase [Mycoplasma pneumoniae], encoded by pfkA (MPN_302)
   enzyme: 6-phosphofructokinase [Escherichia coli], encoded by pfkA (b3916); cofactors: Mg2+; activated by GDP (allosteric), β-D-fructofuranose 6-phosphate, ADP (allosteric); inhibited by phosphoenolpyruvate (allosteric); located in cytosol
   enzyme: 6-phosphofructokinase, gene not recorded (protein cytosolic 6-phosphofructokinase); inhibited by 3-phospho-D-glyceroyl phosphate, 2-phosphoglycolate, ADP, phosphoenolpyruvate
   enzyme: phosphofructokinase [Saccharomyces cerevisiae], encoded by PFK1 (YGR240C) + PFK2 (YMR205C); located in cytosol, mitochondrial outer membrane, mitochondrion, cytoplasm
   enzyme: 6-phosphofructokinase [Escherichia coli], encoded by pfkB (b1723); cofactors: Mg2+; activated by PTSH-MONOMER (allosteric); inhibited by β-D-fructose 1,6-bisphosphate (competitive), phosphate, ATP (allosteric), K+; located in cytosol
   enzyme: 6-phosphofructokinase, gene not recorded (protein chloroplastic 6-phosphofructokinase); inhibited by ATP, 2-phosphoglycolate, 3-phospho-D-glycerate, 2-phospho-D-glycerate, phosphoenolpyruvate
   enzyme: 6-phosphofructokinase [Lactococcus lactis], encoded by pfkA (P0DOB6)
4. β-D-fructose 1,6-bisphosphate <=> glycerone phosphate + D-glyceraldehyde 3-phosphate (EC 4.1.2.13; F16ALDOLASE-RXN)
   enzyme: fructose-1,6-bisphosphate aldolase, gene not recorded (protein cytosolic fructose-bisphosphate aldolase)
   enzyme: D-fructose-1,6-bisphosphate D-glyceraldehyde-3-phosphate-lyase (glycerone-phosphate-forming) [Methanocaldococcus jannaschii], encoded by MJ1585
   enzyme: fructose-1,6-bisphosphate aldolase, gene not recorded (protein fructose-1,6-bisphosphate aldolase subunit); inhibited by D-ribose 5-phosphate (competitive), AMP (competitive), ADP (competitive), ATP
   enzyme: fructose bisphosphate aldolase, gene not recorded (protein fructose bisphosphate aldolase subunit); inhibited by EDTA
   enzyme: fructose-bisphosphate aldolase [Homo sapiens], encoded by ALDOC (P09972), ALDOA (P04075)
   enzyme: fructose-1,6-bisphosphate aldolase [Spinacia oleracea], encoded by FBA2 (P16096); located in chloroplast
   enzyme: fructose-1,6-bisphosphate aldolase, gene not recorded; activated by D-ribose 5-phosphate; inhibited by L-dehydro-ascorbate, phosphoenolpyruvate, D-gluconate 6-phosphate
   enzyme: fructose-bisphosphate aldolase, gene not recorded
   enzyme: fructose bisphosphate aldolase [Escherichia coli], encoded by fbaA (b2925); cofactors: Zn2+; activated by ammonium, K+; inhibited by Ni2+, EDTA; located in cell wall (sensu Gram-negative Bacteria), inner membrane (sensu Gram-negative Bacteria), cytosol
   enzyme: fructose-1,6-bisphosphate aldolase [Methanocaldococcus jannaschii], encoded by aroA' (MJ0400)
   enzyme: fructose-bisphosphate aldolase, gene not recorded; cofactors: Zn2+
   enzyme: fructose-1,6-bisphosphate aldolase [Spinacia oleracea], encoded by FBA1 (P29356); located in cytosol
   enzyme: fructose-bisphosphate aldolase [Escherichia coli], encoded by fbaB (b2097); activated by citrate; inhibited by borohydride (irreversible); located in cytosol
   enzyme: fructose-1,6-bisphosphate aldolase [Pyrococcus furiosus], encoded by fba (PF1956); activated by citrate
   enzyme: D-fructose 1,6-bisphosphate aldolase, gene not recorded (protein fructose-1,6-biphosphate aldolase); inhibited by glycerone phosphate (competitive)
   enzyme: fructose-bisphosphate aldolase [Mycoplasma pneumoniae], encoded by fba (MPN_025)
   enzyme: fructose-bisphosphate aldolase [Homo sapiens], encoded by ALDOB (P05062); located in cytoplasm
   enzyme: fructose-bisphosphate aldolase [Enterococcus faecalis], encoded by fba
   enzyme: fructose-bisphosphate aldolase [Synechocystis sp. PCC 6803], encoded by fbaA (sll0018), fbaB (slr0943)
5. glycerone phosphate <=> D-glyceraldehyde 3-phosphate (EC 5.3.1.1; TRIOSEPISOMERIZATION-RXN)
   enzyme: triosephosphate isomerase [Lactococcus lactis], encoded by tpiA (LL1134)
   enzyme: D-glyceraldehyde-3-phosphate aldose-ketose-isomerase [Methanocaldococcus jannaschii], encoded by tpiA (MJ1528)
   enzyme: triosephosphate isomerase [Lactobacillus delbrueckii], encoded by tpiA (O32757)
   enzyme: triose phosphate isomerase, gene not recorded (protein cytosolic triose phosphate isomerase); inhibited by β-D-fructose 1,6-bisphosphate, 2-phosphoglycolate, succinate, ATP, citrate, 2-phospho-D-glycerate (competitive), 2,3-diphospho-D-glycerate (competitive), β-D-glucose 6-phosphate, β-D-fructofuranose 6-phosphate, 3-phospho-D-glycerate (competitive), α-D-glucopyranose 1-phosphate, phosphoenolpyruvate (competitive), chloroacetol-phosphate (irreversible)
   enzyme: triosephosphate isomerase [Methanothermobacter thermautotrophicus], encoded by tpiA (MTH_1041)
   enzyme: triosephosphate isomerase [Thermotoga maritima], encoded by pgk (TM_0689); located in cytosol
   enzyme: triosephosphate isomerase [Synechocystis sp. PCC 6803], encoded by tpiA (Q95554)
   enzyme: triosephosphate isomerase [Homo sapiens], encoded by TPI1 (P60174)
   enzyme: triose phosphate isomerase [Pyrococcus woesei], encoded by tpiA (P62003)
   enzyme: triosephosphate isomerase [Mycoplasma pneumoniae], encoded by tpiA (MPN_629)
   enzyme: triosephosphate isomerase, gene not recorded (protein cytosolic triosephosphate isomerase); inhibited by iodoacetate, arsenate (competitive), 2-phosphoglycolate (competitive), copper sulfate, p-hydroxymercuribenzoate
   enzyme: triose-phosphate isomerase [Arabidopsis thaliana], encoded by CTIMC (At3g55440); inhibited by glutathione disulfide
   enzyme: triosephosphate isomerase, gene not recorded (protein plastidic triosephosphate isomerase); inhibited by p-hydroxymercuribenzoate, copper sulfate, iodoacetate, arsenate (competitive), 2-phospho-D-glycerate (competitive)
   enzyme: triose-phosphate isomerase [Escherichia coli], encoded by tpiA (b3919); inhibited by 2-phosphoglycolate (competitive); located in cytosol
6. D-glyceraldehyde 3-phosphate + phosphate + NAD+ <=> H+ + 3-phospho-D-glyceroyl phosphate + NADH (EC 1.2.1.12; GAPOXNPHOSPHN-RXN)
   enzyme: glyceraldehyde-3-phosphate dehydrogenase [Thermotoga maritima], encoded by gap (TM_0688); inhibited by L-glyceraldehyde 3-phosphate (allosteric), arsenate (allosteric), D-glyceraldehyde 3-phosphate (allosteric); located in cytosol
   enzyme: NAD-dependent glyceraldehyde-3-phosphate dehydrogenase [Pinus sylvestris], encoded by GapCp1 (O65876); located in chloroplast
   enzyme: glyceraldehyde-3-phosphate dehydrogenase [Mycoplasma pneumoniae], encoded by gapA (MPN_430); located in cytosol
   enzyme: glyceraldehyde 3-phosphate dehydrogenase [Arabidopsis thaliana], encoded by GapA-1 (At3g26650)
   enzyme: NAD+-dependent glyceraldehyde-3-phosphate dehydrogenase [Streptococcus mutans], encoded by gapC (Q8DVV3); inhibited by NADH (competitive), β-D-fructose 1,6-bisphosphate (competitive), cyclic-AMP (competitive), AMP (competitive), ADP (competitive), ATP (competitive), phosphoenolpyruvate (noncompetitive)
   enzyme: glyceraldehyde 3-phosphate dehydrogenase [Solanum tuberosum], encoded by GAPC (Q8LK04)
   enzyme: glyceraldehyde-3-phosphate dehydrogenase, gene not recorded (protein GAP)
   enzyme: glyceraldehyde-3-phosphate dehydrogenase [Lactobacillus delbrueckii], encoded by gap (O32755)
   enzyme: glyceraldehyde-3-phosphate dehydrogenase [Escherichia coli], encoded by gapA (b1779); activated by arsenate; inhibited by iodoacetate; located in cytosol
   enzyme: glyceraldehyde 3-phosphate dehydrogenase, gene not recorded (protein glyceraldehyde 3-phosphate dehydrogenase subunit); inhibited by Cu2+, Hg2+, p-chloromercuribenzoate, iodoacetamide
   enzyme: glyceraldehyde-3-phosphate dehydrogenase [Ogataea angusta], encoded by GPD (HPODL_04957)
   enzyme: glyceraldehyde-3-phosphate dehydrogenase [Homo sapiens], encoded by GAPDHS (HSD-35)
   enzyme: NAD-dependent glyceraldehyde-3-phosphate dehydrogenase, gene not recorded; inhibited by NADH (competitive), 2,3-diphospho-D-glycerate (competitive)
   enzyme: glyceraldehyde-3-phosphate dehydrogenase [Homo sapiens], encoded by GAPDH (CDABP0047); located in cytoplasm
   enzyme: glyceraldehyde-3-phosphate dehydrogenase [Bacillus coagulans], encoded by gap
   follows step 4
7. 3-phospho-D-glyceroyl phosphate + ADP <=> 3-phospho-D-glycerate + ATP (EC 2.7.2.3; PHOSGLYPHOS-RXN)
   enzyme: phosphoglycerate kinase [Homo sapiens], encoded by PGK2 (P07205); located in cytosol
   enzyme: phosphoglycerate kinase [Escherichia coli], encoded by pgk (b2926); cofactors: Mg2+; located in cytosol
   enzyme: phosphoglycerate kinase [Candida boidinii], encoded by PGK (Q5KTR2)
   enzyme: phosphoglycerate kinase [Thermotoga maritima], encoded by pgk (TM_0689); located in cytosol
   enzyme: 3-phosphoglycerate kinase, gene not recorded (protein cytosolic 3-phosphoglycerate kinase); inhibited by ATP
   enzyme: phosphoglycerate kinase [Mycoplasma pneumoniae], encoded by pgk (MPN_429); located in cytosol
   enzyme: phosphoglycerate kinase [Homo sapiens], encoded by PGK1 (MIG10)
   enzyme: 3-phosphoglycerate kinase [Spinacia oleracea], encoded by PGK1 (P29409); inhibited by ATP; located in chloroplast
   enzyme: phosphoglycerate kinase [Lactobacillus delbrueckii], encoded by pgk (O32756)
   enzyme: phosphoglycerate kinase [Synechocystis sp. PCC 6803], encoded by pgk; located in cytosol
8. 3-phospho-D-glycerate <=> 2-phospho-D-glycerate (EC 5.4.2.11; RXN-15513)
   enzyme: 2,3-bisphosphoglycerate-dependent phosphoglycerate mutase [Saccharomyces cerevisiae], encoded by GPM1 (YKL152C); cofactors: 2,3-diphospho-D-glycerate
   enzyme: 2,3-bisphosphoglycerate-dependent phosphoglycerate mutase [Homo sapiens], encoded by BPGM (P07738), PGAM2 (P15259); cofactors: 2,3-diphospho-D-glycerate
   enzyme: 2,3-bisphosphoglycerate-dependent phosphoglycerate mutase [Homo sapiens], encoded by PGAM1 (CDABP0006); cofactors: 2,3-diphospho-D-glycerate; located in cytosol
   enzyme: phosphoglycerate mutase [Escherichia coli], encoded by gpmA (b0755); cofactors: 2,3-diphospho-D-glycerate; inhibited by vanadate, phosphate, K+; located in cytosol
   enzyme: 2,3-bisphosphoglycerate-dependent phosphoglycerate mutase [Thermotoga maritima], encoded by apgM (TM_1774); cofactors: 2,3-diphospho-D-glycerate
9. 2-phospho-D-glycerate <=> phosphoenolpyruvate + H2O (EC 4.2.1.11; 2PGADEHYDRAT-RXN)
   enzyme: phosphoglycerate enolase [Homo sapiens], encoded by ENO2 (P09104), ENO3 (P13929), ENO1 (P06733); located in cytosol
   enzyme: enolase [Pyrococcus furiosus], encoded by eno (PF0215); cofactors: Mn2+, Mg2+; inhibited by citrate (competitive), D-threo-isocitrate
   enzyme: enolase [Saccharomyces cerevisiae], encoded by ENO2 (YHR174W)
   enzyme: enolase, gene not recorded (protein cytosolic enolase); activated by Mg2+; inhibited by diphosphate (competitive), Ni2+ (competitive), 2-phosphoglycolate (competitive), fluoride, Ca2+ (noncompetitive)
   enzyme: enolase, gene not recorded (protein Eno); cofactors: Mg2+; inhibited by phosphate (competitive), fluoride (competitive)
   enzyme: enolase [Hevea brasiliensis], encoded by ENO1 (Q9LEJ0)
   enzyme: enolase [Synechococcus elongatus], encoded by eno (Synpcc7942_0639)
   enzyme: enolase, gene not recorded
   enzyme: phosphopyruvate hydratase [Methanothermobacter thermautotrophicus], encoded by eno (MTH_43)
   enzyme: enolase [Escherichia coli], encoded by eno (b2779); cofactors: Mg2+; inhibited by fluoride; located in cytosol, extracellular space, cytoskeleton
   enzyme: enolase [Streptococcus mutans], encoded by eno (SMU_1247); activated by Mg2+ (allosteric); inhibited by fluoride (competitive), fluoride (noncompetitive), acidulated phosphate fluoride (competitive)
   enzyme: enolase [Mycoplasma pneumoniae], encoded by eno (MPN_606)
   enzyme: enolase [Lactobacillus plantarum], encoded by eno (Q5NJY7)
   enzyme: enolase [Arabidopsis thaliana], encoded by LOC2 (At2g36530); located in cytoplasm
   enzyme: enolase, gene not recorded (protein plastidic enolase); activated by Mg2+; inhibited by Ca2+ (competitive), 2-phosphoglycolate (competitive), diphosphate (competitive), fluoride, Ni2+ (competitive)
   enzyme: enolase [Thermotoga maritima], encoded by eno; located in cytosol
   enzyme: enolase [Methylobacterium extorquens], encoded by eno
10. H+ + phosphoenolpyruvate + ADP => pyruvate + ATP (EC 2.7.1.40; PEPDEPHOS-RXN)
   enzyme: pyruvate kinase, gene not recorded (protein pyruvate kinase α subunit + pyruvate kinase β subunit); cofactors: K+, Mg2+; activated by D-gluconate 6-phosphate (allosteric); inhibited by oxalate, 2-oxoglutarate, citrate
   enzyme: pyruvate kinase, gene not recorded (protein pyruvate kinase subunit); activated by Co2+ (allosteric), Mn2+ (allosteric), Mg2+ (allosteric), phosphoenolpyruvate (allosteric)
   enzyme: pyruvate kinase, gene not recorded (protein pyruvate kinase subunit); cofactors: K+, Mg2+; inhibited by β-D-fructose 1,6-bisphosphate, L-glutamate (allosteric), ATP (allosteric)
   enzyme: pyruvate kinase [Escherichia coli], encoded by pykF (b1676); cofactors: K+, Mg2+; activated by Ca2+, β-D-fructose 1,6-bisphosphate (allosteric), PTSH-MONOMER (allosteric); inhibited by ATP, Ca2+, GTP, succinyl-CoA; located in cytosol
   enzyme: pyruvate kinase [Synechococcus elongatus], encoded by pyk (Q31S39)
   enzyme: pyruvate kinase, gene not recorded (protein pyruvate kinase subunit); activated by Mg2+ (allosteric), Mn2+ (allosteric), β-D-fructose 1,6-bisphosphate (allosteric), ammonium (allosteric), K+ (allosteric); inhibited by phosphate (allosteric)
   enzyme: pyruvate kinase [Lactococcus lactis], encoded by pyk (LL1332); cofactors: Mg2+; activated by β-D-fructose 1,6-bisphosphate (allosteric)
   enzyme: pyruvate kinase [Homo sapiens], encoded by PKLR (P30613)
   enzyme: pyruvate kinase, gene not recorded; cofactors: K+, Mg2+; activated by L-aspartate (allosteric); inhibited by L-glutamate (allosteric), rutin, oxalate, quercetin
   enzyme: pyruvate kinase [Escherichia coli], encoded by pykA (b1854); cofactors: K+, Mg2+; activated by D-ribose 5-phosphate, AMP (allosteric), D-glucose 6-phosphate; inhibited by phosphate (noncompetitive); located in cytosol
   enzyme: pyruvate kinase [Thermotoga maritima], encoded by pyk (TM_0208)
   enzyme: pyruvate kinase, gene not recorded (protein pyruvate kinase subunit); cofactors: K+, Mg2+; activated by L-aspartate, CMP (allosteric), GMP, AMP, phosphate, L-tryptophan, GDP, 3-phospho-D-glycerate, UDP (allosteric); inhibited by oxalate (competitive), ATP (competitive), fumarate, ATP (noncompetitive), oxalate (noncompetitive), Ni2+, Ca2+, citrate
   enzyme: pyruvate kinase [Homo sapiens], encoded by PKM2 (P14618); located in cytosol
   enzyme: pyruvate kinase, gene not recorded
   enzyme: pyruvate kinase, gene not recorded; cofactors: Mn2+, Mg2+; activated by glucose-1,6-bisphosphate, β-D-fructose 1,6-bisphosphate, cyclic-AMP; inhibited by ADP, ATP, L-alanine (allosteric), Ca2+
   enzyme: pyruvate kinase [Thermoproteus tenax], encoded by pyk
   enzyme: pyruvate kinase [Pyrococcus furiosus], encoded by PF1188
   enzyme: pyruvate kinase [Streptococcus sanguinis], encoded by pykF

Alternative and reverse reactions (not steps of the forward route):
- reverse (gluconeogenic) reaction: β-D-fructose 1,6-bisphosphate + H2O => β-D-fructofuranose 6-phosphate + phosphate (EC 3.1.3.11; F16BDEPHOS-RXN)
   enzyme: fructose-1,6-bisphosphatase [Arabidopsis thaliana], encoded by FINS1 (At1g43670); located in cytoplasm, nucleus
   enzyme: fructose-1,6-bisphosphatase [Escherichia coli], encoded by fbp (b4232); cofactors: Mg2+; activated by sulfate, citrate, phosphoenolpyruvate; inhibited by β-D-glucose 6-phosphate, β-D-fructose 2,6-bisphosphate (competitive), phosphoenolpyruvate, AMP (noncompetitive); located in cytosol
   enzyme: fructose-1,6-bisphosphatase [Homo sapiens], encoded by FBP1 (P09467), FBP2 (O00757)
   enzyme: fructose 1,6-bisphosphatase [Synechocystis sp. PCC 6803], encoded by slr2094; inhibited by AMP
   enzyme: fructose-1,6-bisphosphatase [Escherichia coli], encoded by glpX (b3925); cofactors: Mn2+; activated by phosphoenolpyruvate; inhibited by phosphate (competitive), ADP, Li+; located in cytosol
   enzyme: fructose 1,6-bisphosphatase [Arabidopsis thaliana], encoded by HCEF1 (At3g54050); located in chloroplast stroma, chloroplast
   enzyme: fructose-1,6-biphosphate phosphatase [Escherichia coli], encoded by phoA (b0383); located in periplasm (sensu Gram-negative Bacteria)
   enzyme: fructose 1,6-bisphosphatase [Escherichia coli], encoded by ybhA (b0766); cofactors: Mg2+; located in cytosol
   enzyme: fructose-1,6-bisphosphatase [Escherichia coli], encoded by yggF (b2930); cofactors: Mn2+; activated by L-dithiothreitol; inhibited by phosphate, Li+, potassium chloride, ATP; located in cytosol
   enzyme: fructose 1,6-bisphosphatase [Synechocystis sp. PCC 6803], encoded by fbp (slr0952)
- reverse (gluconeogenic) reaction: H2O + pyruvate + ATP <=> 2 H+ + phosphate + phosphoenolpyruvate + AMP (EC 2.7.9.2; PEPSYNTH-RXN)
   enzyme: phosphoenolpyruvate synthetase [Escherichia coli], encoded by ppsA (b1702); cofactors: Mg2+; inhibited by 2-oxoglutarate, oxalate, fluoride, phosphoenolpyruvate, oxaloacetate, AMP, ADP, p-hydroxymercuribenzoate; located in cytosol
   enzyme: phosphoenolpyruvate synthetase [Pyrococcus furiosus], encoded by ppsA (PF0043); cofactors: Ca2+
   enzyme: pyruvate, water dikinase, gene not recorded (protein pyruvate, water dikinase monomer)
- alternative to step 8: 3-phospho-D-glycerate <=> 2-phospho-D-glycerate (EC 5.4.2.12; 3PGAREARR-RXN)
   enzyme: 2,3-bisphosphoglycerate-independent phosphoglycerate mutase [Escherichia coli], encoded by gpmM (b3612); cofactors: Mn2+; located in cytosol
   enzyme: 2,3-bisphosphoglycerate-independent phosphoglycerate mutase [Mycoplasma pneumoniae], encoded by pgmI (MPN_628)
   enzyme: phosphoglycerate mutase [Methanothermobacter thermautotrophicus], encoded by apgM1 (MTH_1591), apgM2 (MTH_418)
   enzyme: 2,3-bisphosphoglycerate-independent phosphoglycerate mutase [Methanocaldococcus jannaschii], encoded by apgM1 (MJ1612); activated by Mg2+ (allosteric)
   enzyme: 2,3-bisphosphoglycerate-dependent phosphoglycerate mutase [Zea mays], encoded by PGAM-i (P30792); located in cytosol
   enzyme: phosphoglycerate mutase [Synechococcus elongatus], encoded by pgam1 (Q31R02)
   enzyme: 2,3-bisphosphoglycerate-independent phosphoglycerate mutase [Pyrococcus furiosus], encoded by pgm

Genes (82): FINS1, fbp, FBP1, slr2094, FBP2, glpX, HCEF1, phoA, ybhA, yggF, ptsG, crr, manZ, manY, manX, bglF, PGI1, pgi, GPIS, ST0242, fruI, GPI, GL50803_9115, pgiA, pfkA, PFKP, PFKM, PFK1, PFK2, pfkB, PFKL, MJ1585, ALDOC, FBA2, ALDOA, fbaA, aroA', FBA1, fbaB, fba, ALDOB, tpiA, pgk, TPI1, CTIMC, gap, GapCp1, gapA, GapA-1, gapC, GAPC, GPD, GAPDHS, GAPDH, PGK2, PGK, PGK1, GPM1, BPGM, PGAM1, gpmA, apgM, PGAM2, gpmM, pgmI, apgM1, PGAM-i, apgM2, pgam1, pgm, ENO2, eno, ENO1, ENO3, LOC2, ppsA, pykF, pyk, PKLR, pykA, PKM2, PF1188

Identifier: GLYCOLYSIS
Synonyms: Embden-Meyerhof pathway; Embden-Meyerhof-Parnas pathway; EMP pathway; glycolysis (plastidic)
Pathway class: Glycolysis
Part of: superpathway of glycolysis and the Entner-Doudoroff pathway; superpathway of glycolysis, pyruvate dehydrogenase, TCA, and glyoxylate bypass
Linked pathways: pyruvate -> pyruvate decarboxylation to acetyl CoA I -> Amino Acid Biosynthesis; 3-phospho-D-glycerate -> L-serine biosynthesis I; β-D-fructofuranose 6-phosphate -> D-allose degradation -> D-mannose degradation I -> D-sorbitol degradation II
Expected taxonomic range: Eukaryota; Bacteria; Archaea
References: PMID 7786044, 9023215

Summary:
General Background

Glycolysis, which was first studied as a pathway for the utilization of glucose, is one of the major pathways of central metabolism, the other two being the pentose phosphate pathway and the TCA cycle. Glycolysis is essential under all conditions of growth, because it produces six of the 13 precursor metabolites that are the starting materials for the biosynthesis of building blocks for macromolecules and other needed small molecules (the six compounds are β-D-glucose 6-phosphate, β-D-fructofuranose 6-phosphate, glycerone phosphate, 3-phospho-D-glycerate, phosphoenolpyruvate, and pyruvate). Glycolysis can be found, if at least in part, in almost all organisms.

Even though glycolysis is often described starting with glucose, other hexoses (e.g. fructose) can also serve as input (as its name implies - glycose is a general term for simple sugars).

Glycolysis has evolved to fulfill two essential functions:

i) it oxidizes hexoses to generate ATP, reductants and pyruvate, and

ii) being an amphibolic pathway (pathway that involves both catabolism and anabolism), it can reversibly produce hexoses from various low-molecular weight molecules.

Because various degradation pathways feed into glycolysis at many different points, glycolysis or portions of it run in the forward or reverse direction, depending on the carbon source being utilized, in order to satisfy the cell's need for precursor metabolites and energy. This switching of direction is possible because all but two of the enzymatic reactions comprising glycolysis are reversible, and the conversions catalyzed by the two exceptions are rendered functionally reversible by other enzymes ( fructose-1,6-bisphosphatase and phosphoenolpyruvate synthetase) that catalyze different irreversible reactions flowing in the opposite direction.

About This Pathway

This pathway diagram describes the well characterized glycolysis pathway of the bacterium Escherichia coli growing with β-D-glucopyranose as a source of carbon and energy. Glucose is not shown here as a component of glycolysis because when used by Escherichia coli, glucose enters the cell via a phosphotransferase system (transport of glucose, glucose PTS permease), and the first intracellular species, therefore, is β-D-glucose 6-phosphate.

Escherichia coli does constitutively produce glucokinase (the intracellular enzyme that converts glucose to glucose-6-phosphate) but it is not needed for the utilization of either exogenous or endogenous glucose [PMID 9023215]. It may be required to supplement levels of glucose 6-phosphate under anabolic stress conditions [PMID 7786044].

Other substrates may enter glycolysis at different stages. For example, the sugars and sugar alcohols D-allose, sorbose, D-mannitol, D-sorbitol, D-mannose and sucrose, which are processed into β-D-fructofuranose 6-phosphate, enter the pathway at that stage (see glycolysis II (from fructose 6-phosphate)).

For reviews, please see: Romeo, T. and J. L. Snoep, [ECOSAL] module 3.5.1.; Fraenkel, D. G. [Neidhardt96] p. 189-198.
